Raloxifene Hydrochloride
Pan troglodytes, Comparative Toxicogenomics Database, MeSH D020849

Interactions in context:
- Raloxifene Hydrochloride inhibits the reaction [CYP3A4 protein results in increased oxidation of 7-benzyloxy-4-trifluoromethylcoumarin] (PMID 19299527)
